long-chain acyl-CoA dehydrogenase
EC 1.3.8.8
Class: Oxidoreductases > Acting on the CH-CH group of donors > With a flavin as acceptor
Systematic name: long-chain acyl-CoA:electron-transfer flavoprotein 2,3-oxidoreductase
Also called: palmitoyl-CoA dehydrogenase; palmitoyl-coenzyme A dehydrogenase; long-chain acyl-coenzyme A dehydrogenase; long-chain-acyl-CoA:(acceptor) 2,3-oxidoreductase; ACADL (gene name).

Reaction:
a long-chain acyl-CoA + electron-transfer flavoprotein = a long-chain trans-2,3-dehydroacyl-CoA + reduced electron-transfer flavoprotein

Reactions in KEGG:
Palmitoyl-CoA + FAD <=> trans-Hexadec-2-enoyl-CoA + FADH2 (R01279)
Octanoyl-CoA + FAD <=> trans-Oct-2-enoyl-CoA + FADH2 (R03777)
Lauroyl-CoA + FAD <=> 2-trans-Dodecenoyl-CoA + FADH2 (R03857)
Tetradecanoyl-CoA + FAD <=> trans-Tetradec-2-enoyl-CoA + FADH2 (R03990)
Hexanoyl-CoA + FAD <=> trans-Hex-2-enoyl-CoA + FADH2 (R04751)
Decanoyl-CoA + FAD <=> trans-Dec-2-enoyl-CoA + FADH2 (R04754)
Acyl-CoA + Electron-transferring flavoprotein <=> 2,3-Dehydroacyl-CoA + Reduced electron-transferring flavoprotein (R00392)

Substrates:
long-chain acyl-CoA; electron-transfer flavoprotein

Products:
long-chain trans-2,3-dehydroacyl-CoA; reduced electron-transfer flavoprotein

Pathways:
Fatty acid degradation (map00071)
Metabolic pathways (map01100)

Comment:
Contains a tightly-bound FAD cofactor. One of several enzymes that catalyse the first step in fatty acids beta-oxidation. The enzyme from pig liver can accept substrates with acyl chain lengths of 6 to at least 16 carbon atoms. The highest activity was found with C12, and the rates with C8 and C16 were 80 and 70%, respectively [2]. The enzyme from rat can accept substrates with C8-C22. It is most active with C14 and C16, and has no activity with C4, C6 or C24 [4]. cf. EC 1.3.8.1, short-chain acyl-CoA dehydrogenase, EC 1.3.8.8, medium-chain acyl-CoA dehydrogenase, and EC 1.3.8.9, very-long-chain acyl-CoA dehydrogenase.

Orthologs:
long-chain-acyl-CoA dehydrogenase (ACADL, K00255): human ACADL

History:
EC 1.3.8.8 created 1989 as EC 1.3.99.13, part transferred 2012 to EC 1.3.8.8

References:
CRANE FL et al. Flavoproteins involved in the first oxidative step of the fatty acid cycle. Biochim Biophys Acta 17:292-4 (1955) PMID:13239683
HAUGE JG et al. On the mechanism of dehydrogenation of fatty acyl derivatives of coenzyme A.  III.  Palmityl coA dehydrogenase. J Biol Chem 219:727-33 (1956) PMID:13319294
Hall CL et al. Acyl coenzyme A dehydrogenases and electron-transferring flavoprotein from beef hart mitochondria. Arch Biochem Biophys 177:402-14 (1976) PMID:1015826
Ikeda Y et al. Purification and characterization of short-chain, medium-chain, and long-chain acyl-CoA dehydrogenases from rat liver mitochondria. Isolation of the holo- and apoenzymes and conversion of the apoenzyme to the holoenzyme. J Biol Chem 260:1311-25 (1985) PMID:3968063
Djordjevic S et al. Identification of the catalytic base in long chain acyl-CoA dehydrogenase. Biochemistry 33:4258-64 (1994) PMID:8155643
